CASR-RAMP3 complex
Homo sapiens, CORUM

The calcium-sensing receptor (CaSR) is a class III G-protein-coupled receptor (GPCR) that responds to changes in extracellular calcium concentration and plays a crucial role in calcium homeostasis. Delivery of the GPCR to the cell surface is dependent on receptor-activity-modifying proteins (RAMPs). RAMP expression promotes the forward trafficking of the GPCR from the ER to the Golgi apparatus and results in mature CaSR glycosylation, which is not observed in RAMP-deficient cells (PMID: 16188935).

Functions: protein glycosylation; intracellular protein transport; G protein-coupled receptor signaling pathway; calcium ion homeostasis
Cell line: COS7 cells
Purification: coimmunoprecipitation
Reference: PMID 16188935

Subunits (2):
- CASR (calcium sensing receptor): Extracellular calcium-sensing receptor
- RAMP3 (receptor activity modifying protein 3): Receptor activity-modifying protein 3
